MNXR193039: reaction in the MetaNetX namespace

Reaction: UDP (MNXM1102128) + D-Glc-(1->4)-6-O-acetyl-beta-D-Glc-(1->4)-beta-D-Glc-(1->3)-alpha-D-Gal-PP-Und (MNXM1132307) + H(+) (MNXM1) = 6-O-acetyl-beta-D-Glc-(1->4)-beta-D-Glc-(1->3)-alpha-D-Gal-PP-Und (MNXM1132306) + UDP-alpha-D-glucose (MNXM1364019)
Mass and charge balanced.
Compounds:
- UDP (MNXM1102128; chebi:58223), C9H11N2O12P2, charge -3, SMILES O=C1C=CN([C@@H]2O[C@H](COP(=O)([O-])OP(=O)([O-])[O-])[C@@H](O)[C@H]2O)C(=O)N1
- D-Glc-(1->4)-6-O-acetyl-beta-D-Glc-(1->4)-beta-D-Glc-(1->3)-alpha-D-Gal-PP-Und (MNXM1132307; metacycM:CPD-23226), C81H132O28P2, charge -2, SMILES C/C=C(/C)CC/C=C(/C)CC/C=C(/C)CC/C=C(/C)CC/C=C(/C)CC/C=C(/C)CC/C=C(/C)CC/C=C(/C)CC/C=C(\C)CC/C=C(\C)CC/C=C(\C)COP(=O)([O-])OP(=O)([O-])O[C@H]1O[C@H](CO)[C@H](O)[C@H](O[C@@H]2O[C@H](CO)[C@@H](O[C@@H]3O[C@H](COC(C)=O)[C@@H](O[C@@H]4O[C@H](CO)[C@@H](O)[C@H](O)[C@H]4O)[C@H](O)[C@H]3O)[C@H](O)[C@H]2O)[C@H]1O
- H(+) (MNXM1; mnx:PROTON), H, charge 1, SMILES [H+]
- 6-O-acetyl-beta-D-Glc-(1->4)-beta-D-Glc-(1->3)-alpha-D-Gal-PP-Und (MNXM1132306; metacycM:CPD-23225), C75H122O23P2, charge -2, SMILES C/C=C(/C)CC/C=C(/C)CC/C=C(/C)CC/C=C(/C)CC/C=C(/C)CC/C=C(/C)CC/C=C(/C)CC/C=C(/C)CC/C=C(\C)CC/C=C(\C)CC/C=C(\C)COP(=O)([O-])OP(=O)([O-])O[C@H]1O[C@H](CO)[C@H](O)[C@H](O[C@@H]2O[C@H](CO)[C@@H](O[C@@H]3O[C@H](COC(C)=O)[C@@H](O)[C@H](O)[C@H]3O)[C@H](O)[C@H]2O)[C@H]1O
- UDP-alpha-D-glucose (MNXM1364019; chebi:58885), C15H22N2O17P2, charge -2, SMILES O=C1C=CN([C@@H]2O[C@H](COP(=O)([O-])OP(=O)([O-])O[C@H]3O[C@H](CO)[C@@H](O)[C@H](O)[C@H]3O)[C@@H](O)[C@H]2O)C(=O)N1
EC numbers: 2.4.1

The same reaction in each source database:
- MetaCyc RXN-21325: UDP-alpha-D-glucose + 6-O-acetyl-beta-D-Glc-(1->4)-beta-D-Glc-(1->3)-alpha-D-Gal-PP-Und => D-Glc-(1->4)-6-O-acetyl-beta-D-Glc-(1->4)-beta-D-Glc-(1->3)-alpha-D-Gal-PP-Und + UDP + H+
